MAX: pathway-derived functional interactions
Reactome functional interaction network. Organism: Homo sapiens.

MAX acts on [activation, same complex, shared input] RPL11.
MAX acts on [expression control, same complex, shared input] GFI1, HBP1, TAF12.
MAX acts on [expression control, same complex] MGA.
MAX acts on [expression control, same reaction] BRCA1.
MAX acts on [expression control, shared input] IRF8.
MAX acts on [expression control] ADIRF, AGT, AIP, APBB3, APEX1, APOE, BATF, BCAS3, BIN1, BMP4, CBX5, CC2D1B, CCND1, CCNT1, CD4, CREBRF, CTCFL, DAB2, DBP, DCN, DDX21, DEAF1, DVL2, DYRK1B, EAF2, ECD, EDN1, EIF4A1, ENO1, ETV4, FGFR1, FNIP1, FOXA2, FOXF1, GABPB1, GNS, GTF2A1, GTF2H1, HAMP, HAVCR2, HCLS1, HES4, HINFP, HIRA, HLF, HLTF, HNF1A, HOXA3, HOXA4, HOXA7, HOXA9, HOXC5, HOXC6, IGSF1, IKZF3, IL4I1, ILF3, IRF4, IRX4, ITGB1BP1, JUP, KDM3A, KDM7A, KHDRBS1, KLF1, KLF11, KLF5, KLF9, LYL1, MAGEA9, MAGEC2, MAMSTR, MAPK1, MLF1, MSC, MYOG, NFX1, NOP53, NR0B2, NR1D1, NR1D2, NR5A1, NUP62, PAXBP1, PHF19, PHF20, POU2F2, PPID, PRMT1, PSMD9, PTBP1, QKI, RBPJ, REPIN1, RRP1B, SERPINF2, SFRP1, SHC1, SIRT1, SKAP1, SLC40A1, SNX5, SP5, SPI1, SRSF10, STAT1, STAT5A, SUB1, TAF4B, TASP1, TBX2, TBX4, TCERG1, TCF12, TDG, TESC, TFEB, THAP5, THAP7, TNFRSF1A, WNT7A, YBX1, ZBTB40, ZEB1, ZIK1, ZIM2, ZKSCAN2, ZMYND8, ZNF239, ZNF280A, ZNF280D, ZNF292, ZNF3, ZNF628, ZNF692, ZNF74, ZNF785, ZNF84.
MAX acts on and is inhibited (-) by [activation, expression control, inhibition, same complex, shared input] RBBP4.
MAX acts on and is inhibited (-) by [activation, inhibition] E2F4, E2F5, LIN37, LIN52, LIN54, LIN9, RBL2.
MAX inhibits (-) [inhibition, same complex, same reaction, shared input] CREBBP, EP300.
MAX inhibits (-) [inhibition, same complex, shared input] ACTL6A, RUVBL1, RUVBL2, TRRAP.
MAX inhibits (-) and is acted on by [activation, inhibition] CREB1, FOXO3, SP1, TBP, TFE3.
MAX is acted on by [activation, catalysis] MAPK11, MAPK14.
MAX is acted on by [activation, same complex, same reaction, shared input] SMAD3, SMAD4, ZBTB17.
MAX is acted on by [activation, same complex, shared input] NFYA, NFYB, NFYC, SMAD2.
MAX is acted on by [activation] AXIN1, FBXW7, GSK3B, HUWE1, PAK2, PIN1, PPP2CA, PPP2R5A, SKP2.
MAX is acted on by [catalysis] MAPK12, MAPK13.
MAX is acted on by [expression control] SIX5, USF1.
MAX is functionally linked, without direction, to [expression control, inhibition, same complex, shared input] KAT5.
MAX is functionally linked, without direction, to [same complex, same reaction, shared input] HDAC3, MYC.
MAX is functionally linked, without direction, to [same complex, shared input] CBX3, CDKN2A, DNMT3A, E2F6, EHMT1, EHMT2, HDAC1, HDAC2, KAT2A, L3MBTL2, PCGF6, PIM1, PML, RBBP7, RING1, RNF2, SAP18, SAP30, SIN3A, SIN3B, SUPT3H, SUPT7L, TAF10, TAF9, TJP2, YAF2.
MAX is functionally linked, without direction, to [same complex] MXD1.
MAX is functionally linked, without direction, to [same reaction] E2F1, MAPK3, RBL1.
MAX is inhibited by (-) [inhibition, same complex, shared input] TFDP1.
MAX is inhibited by (-) [inhibition] TFDP2.